CLK3
Organism: Homo sapiens

Complexes listed under this subunit:
- CLK3 x2 [PDB; PDB:3raw, PDB:6rct, PDB:6ytw, PDB:6z55, PDB:6ft7, PDB:6yu1, PDB:6z52]